Organism: Homo sapiens
Source: CSPA celltype, cell type

Members (424):
- ACKR3, ACP2, ADAM10, ADAM17, ADGRE2, ADGRE5, ADGRL2, ADORA1, AGRN, AMIGO2, ANGPTL2, ANO6, ANTXR1, APLP2, APMAP, AQP1, ARSL, ASAH1, ASPH, ATG9A, ATP1B1, ATP1B3, ATP6AP1, ATP6V0A1, ATP6V0A2, ATRAID, ATRN, AXL, B3GLCT, B4GALT3, B4GALT5, BCAM, BCHE, BMP1, BPNT2, BSG, BST2, BTD, BTN2A1, C1QTNF2, C6orf120, CACNA2D1, CADM1, CADM2, CALCRL, CALU, CASD1, CCT4, CD164, CD276
- CD46, CD47, CD55, CD59, CD63, CD7, CD82, CDH13, CDH15, CDH2, CDH6, CEMIP2, CERCAM, CERS2, CFH, CHPF2, CHST12, CLDND1, CLPTM1, CLTC, CNNM4, CNTNAP1, COL12A1, COL14A1, COL2A1, COL5A1, COL5A2, COL6A1, COLGALT1, CPD, CPVL, CREG1, CRELD2, CRTAP, CTSA, CTSC, CTSD, CTSV, DAG1, DCHS1, DPP7, DPY19L4, ECE1, EDEM3, EEF1A1, EFNA5, EGFR, ELAPOR2, ELOVL6, EMB
- EMILIN1, EMP1, EMP3, ENO1, ENPP1, EOGT, EPHA2, EPHB2, EPHB3, EPHB4, ERAP1, ERBB3, ERGIC2, ERLIN1, ERO1A, EXTL3, F3, F5, FAM174B, FAM234A, FAM234B, FAT1, FBN1, FGFR4, FKBP10, FKBP7, FKBP9, FKRP, FLRT2, FNDC5, FRAS1, FSTL1, FUT11, GAA, GAPDH, GBA1, GDF15, GFRA1, GGT1, GGT7, GLB1, GLCE, GLG1, GNPTAB, GNS, GOLIM4, GOLM1, GOLM2, GPC1, GPM6B
- GPR107, GPR155, GRN, GUSB, GXYLT1, HEPACAM2, HEXA, HEXB, HGSNAT, HHIP, HLA-E, HNRNPK, HNRNPU, HPX, HS2ST1, HSP90AA2P, HSP90B1, HSPA13, HSPA8, HSPD1, HSPG2, HYOU1, ICAM1, ICAM2, IGF1R, IGF2R, IGHG4, IGSF8, IKBIP, IL17RD, INHBE, INSR, ISLR, ITGA1, ITGA3, ITGA4, ITGA5, ITGA6, ITGA7, ITGAV, ITGB1, ITGB2, ITGB5, ITM2B, ITPRIP, JAM2, JAM3, KIAA0319L, KIAA1549, KIRREL1
- L1CAM, LAMA2, LAMA5, LAMB1, LAMC1, LAMP1, LAMP2, LEMD2, LGALS3BP, LGMN, LIFR, LIPA, LMAN2, LMAN2L, LMF2, LMNA, LNPEP, LOX, LRP1, LRP10, LRPAP1, M6PR, MAN2A1, MAN2B1, MCAM, MET, MFAP4, MFGE8, MGAT5, MIA3, MICA, MINPP1, MME, MPZL1, MRC2, MXRA5, MYORG, NAAA, NAGLU, NCAM1, NCEH1, NCSTN, NECTIN1, NELL1, NEMP1, NEO1, NEU1, NFASC, NPC1, NPTN
- NRCAM, NRP1, NRP2, NXF2B, NXPH4, OLFML2B, OLFML3, OSTM1, P3H1, P3H4, P4HA1, P4HA2, PA2G4, PACC1, PBXIP1, PCDH7, PCDH9, PCDHGB1, PCDHGC3, PCYOX1, PFN1, PGAP1, PHB2, PIGS, PIGT, PKM, PLAT, PLAU, PLBD2, PLD3, PLOD1, PLOD2, PLOD3, PLPP1, PLTP, PLXNA1, PLXNA2, PLXNB2, PLXND1, PODXL, POFUT2, POGLUT3, POMT1, POMT2, PON2, POPDC1, PPIA, PPIB, PPT1, PPT2
- PRNP, PROM1, PSAP, PTGFRN, PTK7, PTPRD, PTPRF, PTPRG, PTTG1IP, PVR, PXDN, QSOX2, RCN1, RFNG, RNF13, ROBO1, RPL17, RPL18, RPL21, RPL35, RPN1, RPN2, RPS15A, RYR3, SCAP, SCARB2, SDK2, SEL1L, SEL1L3, SEMA3C, SEMA4C, SEMA7A, SERPINE2, SERPINH1, SGCB, SGCE, SIL1, SLC11A2, SLC12A2, SLC12A6, SLC12A9, SLC15A4, SLC19A1, SLC19A2, SLC29A1, SLC2A1, SLC2A13, SLC38A1, SLC39A10, SLC39A14
- SLC39A6, SLC3A2, SLC44A2, SLC46A1, SLC7A1, SLCO4A1, SORCS1, SORT1, SPPL2A, SRSF3, SSR1, SSR2, ST3GAL5, STIM1, STS, STT3A, STT3B, SUCO, SULF1, SULF2, SUMF1, SUN1, SUN2, SYPL1, TENM3, TFPI, TFRC, TGFB1, THY1, TIMP1, TLL2, TLR4, TM2D3, TM9SF1, TM9SF3, TMED4, TMED7, TMED9, TMEM106B, TMEM131, TMEM131L, TMEM181, TMEM245, TMEM259, TMEM30A, TMEM87A, TMEM9, TMX3, TMX4, TNC
- TOR1AIP2, TOR1B, TOR3A, TPBG, TPP1, TSPAN15, TSPAN3, TSPAN31, TSPAN6, TSPAN8, TTC17, TTYH2, TTYH3, TUBB, TXNDC15, UGGT1, UGT8, UQCRC2, VIM, VSIR, VTN, WNT5A, YWHAQ, ZNF844

Category: Rh28